# 11(R)-HETE
KEGG compound C14780
Also called: (5Z,8Z,12E,14Z)-(11R)-Hydroxyeicosa-5,8,12,14-tetraenoic acid; (5Z,8Z,12E,14Z)-(11R)-Hydroxyicosa-5,8,12,14-tetraenoic acid

Properties
* Formula: C20H32O3
* Exact mass: 320.2351
* Mol weight: 320.4663

Pathways
* Arachidonic acid metabolism (map00590)

Classification
* Lipids > FA  Fatty acyls > FA03 Eicosanoids > FA0306 Hydroxy/hydroperoxyeicosatetraenoic acids

Cross-references
* CAS: 73347-43-0
* PubChem: 17395778
* ChEBI: 34126
* LIPIDMAPS: LMFA03060028
* NIKKAJI: J750.054H
